Cefamandole Drug Metabolism Action Pathway (PW145374)

Organism: Homo sapiens
Category: Drug Action

Compounds and other labels in the diagram:
Cefamandole